MNXR112555: 9alpha-copalyl-diphosphate diphosphate-lyase (stemar-13-ene-forming)

Reaction: diphosphate + stemar-13-ene = 9alpha-copalyl diphosphate
Mass and charge balanced.
Compounds:
- diphosphate (MNXM11; chebi:33019), HO7P2, charge -3, SMILES [H]OP(=O)([O-])OP(=O)([O-])[O-]
- stemar-13-ene (MNXM5300; chebi:50069), C20H32, charge 0, SMILES CC1=C[C@@H]2CC[C@H]3C(C)(C)CCC[C@]3(C)[C@@]23CC[C@@H]1C3
- 9alpha-copalyl diphosphate (MNXM719; chebi:58622), C20H33O7P2, charge -3, SMILES C=C1CC[C@H]2C(C)(C)CCC[C@]2(C)[C@@H]1CC/C(C)=C/COP(=O)([O-])OP(=O)([O-])[O-]
EC numbers: 4.2.3.33 (stemar-13-ene synthase)

The same reaction in each source database:
- KEGG R09115 (9alpha-copalyl-diphosphate diphosphate-lyase (stemar-13-ene-forming)): 9alpha-Copalyl diphosphate <=> Stemar-13-ene + Diphosphate
- MetaCyc RXN-4882: 9alpha-copalyl diphosphate => stemar-13-ene + diphosphate
- Rhea 25552: 9alpha-copalyl diphosphate = stemar-13-ene + diphosphate
- ModelSEED rxn15980 (9alpha-Copalyl-diphosphate diphosphate-lyase (stemar-13-ene-forming); 9alpha-copalyl-diphosphate diphosphate-lyase (stemar-13-ene-forming); OsDTC2; OsK8; OsKL8; OsKS8; R09115; stemar-13-ene synthase; stemarene synthase; syn-stemar-13-ene synthase): syn-Copalyl diphosphate = PPi + H+ + Stemar-13-ene
- ModelSEED rxn24023 (stemarene synthase; 9alpha-Copalyl-diphosphate diphosphate-lyase (stemar-13-ene-forming); 9alpha-copalyl-diphosphate diphosphate-lyase (stemar-13-ene-forming); OsDTC2; OsK8; OsKL8; OsKS8; RXN-4882.d; stemar-13-ene synthase; syn-stemar-13-ene synthase): syn-Copalyl diphosphate = PPi + H+ + Stemar-13-ene
